EC 3.5.4.25: GTP cyclohydrolase II

Reaction catalysed:
- GTP + 4 H2O = 2,5-diamino-6-hydroxy-4-(5-phosphoribosylamino)-pyrimidine + formate + 2 phosphate + 3 H(+)
Other names: GTP 7,8-8,9-dihydrolase (diphosphate-forming); GTP-8-formylhydrolase; guanosine triphosphate cyclohydrolase II
Comments:
- The enzyme, found in prokaryotes and some eukaryotes, hydrolytically cleaves the C-N bond at positions 8 and 9 of GTP guanine, followed by a subsequent hydrolytic attack at the base, which liberates formate, and cleavage of the alpha-beta phosphodiester bond of the triphosphate to form diphosphate.
- The enzyme continues with a slow cleavage of the diphosphate to form two phosphate ions.
- The enzyme requires zinc and magnesium ions for the cleavage reactions at the GTP guanine and triphosphate sites, respectively.
- It is one of the enzymes required for flavin biosynthesis in many bacterial species, lower eukaryotes, and plants. cf. EC 3.5.4.16, EC 3.5.4.29, and EC 3.5.4.39.
Class: Hydrolases (EC 3.-.-.-) > Acting on carbon-nitrogen bonds, other than peptide bonds (EC 3.5.-.-) > In cyclic amidines (EC 3.5.4.-)
Rhea reactions: GTP + 4 H2O = 2,5-diamino-6-hydroxy-4-(5-phosphoribosylamino)-pyrimidine + formate + 2 phosphate + 3 H(+) (RHEA:23704)
Cofactors recorded on its proteins: Zn(2+) (220), Mg(2+) (83), Mn(2+) (83)
Pathways recorded on its proteins:
- Cofactor biosynthesis; riboflavin biosynthesis; 5-amino-6-(D-ribitylamino)uracil from GTP (221)
- Cofactor biosynthesis; riboflavin biosynthesis; 2-hydroxy-3-oxobutyl phosphate from D-ribulose 5-phosphate (83)

Swiss-Prot proteins (221 in 218 organisms):
- Acinetobacter baumannii (strain AB0057): ribA (B7IA66)
- Acinetobacter baumannii (strain AB307-0294): ribA (B7GVX4)
- Acinetobacter baumannii (strain ACICU): ribA (B2HZQ0)
- Acinetobacter baumannii (strain ATCC 17978 / DSM 105126 / CIP 53.77 / LMG 1025 / NCDC KC755 / 5377): ribA (A3M9B0)
- Acinetobacter baumannii (strain AYE): ribA (B0V709)
- Acinetobacter baumannii (strain SDF): ribA (B0VQB7)
- Acinetobacter baylyi (strain ATCC 33305 / BD413 / ADP1): ribA (Q6F7N4)
- Actinobacillus pleuropneumoniae (Haemophilus pleuropneumoniae): ribBA (P50855)
- Actinobacillus pleuropneumoniae serotype 3 (strain JL03): ribBA (B0BTN8)
- Actinobacillus pleuropneumoniae serotype 5b (strain L20): ribBA (A3MZA2)
- Actinobacillus pleuropneumoniae serotype 7 (strain AP76): ribBA (B3H0P8)
- Actinobacillus succinogenes (strain ATCC 55618 / DSM 22257 / CCUG 43843 / 130Z): ribA (A6VPG3)
- Aeromonas hydrophila subsp. hydrophila (strain ATCC 7966 / DSM 30187 / BCRC 13018 / CCUG 14551 / JCM 1027 / KCTC 2358 / NCIMB 9240 / NCTC 8049): ribA (A0KJ91)
- Aliivibrio fischeri (strain ATCC 700601 / ES114) (Vibrio fischeri): ribA (Q5E5L2)
- Aliivibrio fischeri (strain MJ11) (Vibrio fischeri): ribA (B5FDS3)
- Aliivibrio salmonicida (strain LFI1238) (Vibrio salmonicida (strain LFI1238)): ribA (B6ENI2)
- Aquifex aeolicus (strain VF5): ribBA (O66679)
- Arabidopsis thaliana (Mouse-ear cress): RIBA1 (P47924), RIBA3 (Q9FN89)
- Archaeoglobus fulgidus (strain ATCC 49558 / DSM 4304 / JCM 9628 / NBRC 100126 / VC-16): ribA (O29766)
- Azospirillum brasilense: ribA (P43525)
- Azotobacter vinelandii (strain DJ / ATCC BAA-1303): ribA (C1DLI3)
- Bacillus amyloliquefaciens (Bacillus velezensis): ribBA (P51695)
- Bacillus anthracis: ribBA (Q81MB6)
- Bacillus anthracis (strain A0248): ribBA (C3P7P7)
- Bacillus anthracis (strain CDC 684 / NRRL 3495): ribBA (C3LIX7)
- Bacillus cereus (strain 03BB102): ribBA (C1EQY5)
- Bacillus cereus (strain AH187): ribBA (B7HNM8)
- Bacillus cereus (strain AH820): ribBA (B7JLW6)
- Bacillus cereus (strain ATCC 10987 / NRS 248): ribBA (Q731I5)
- Bacillus cereus (strain ATCC 14579 / DSM 31 / CCUG 7414 / JCM 2152 / NBRC 15305 / NCIMB 9373 / NCTC 2599 / NRRL B-3711): ribBA (Q818X6)
- Bacillus cereus (strain B4264): ribBA (B7HAY4)
- Bacillus cereus (strain G9842): ribBA (B7IWM5)
- Bacillus cereus (strain Q1): ribBA (B9IWX4)
- Bacillus cereus (strain ZK / E33L): ribBA (Q635H0)
- Bacillus cytotoxicus (strain DSM 22905 / CIP 110041 / 391-98 / NVH 391-98): ribBA (A7GSD5)
- Bacillus mycoides (strain KBAB4) (Bacillus weihenstephanensis): ribBA (A9VG50)
- Bacillus subtilis (strain 168): ribBA (P17620)
- Bacillus thuringiensis (strain Al Hakam): ribBA (A0RIB3)
- Bacillus thuringiensis subsp. konkukian (strain 97-27): ribBA (Q6HE54)
- Bacillus velezensis (strain DSM 23117 / BGSC 10A6 / LMG 26770 / FZB42) (Bacillus amyloliquefaciens subsp. plantarum): ribBA (A7Z675)
- Bacteroides fragilis (strain ATCC 25285 / DSM 2151 / CCUG 4856 / JCM 11019 / LMG 10263 / NCTC 9343 / Onslow / VPI 2553 / EN-2): ribBA (Q5LHT1)
- Bacteroides fragilis (strain YCH46): ribBA (Q64YT3)
- Bacteroides thetaiotaomicron (strain ATCC 29148 / DSM 2079 / JCM 5827 / CCUG 10774 / NCTC 10582 / VPI-5482 / E50): ribBA (Q8A528)
- Baumannia cicadellinicola subsp. Homalodisca coagulata: ribA (Q1LTG5)
- Blochmanniella floridana: ribA (Q7VR05)
- Blochmanniella pennsylvanica (strain BPEN): ribA (Q492N9)
- Brevibacillus brevis (strain 47 / JCM 6285 / NBRC 100599): ribBA (C0ZKW2)
- Buchnera aphidicola subsp. Acyrthosiphon pisum (strain APS) (Acyrthosiphon pisum symbiotic bacterium): ribA (P57359)
- Buchnera aphidicola subsp. Baizongia pistaciae (strain Bp): ribA (P59555)
- Buchnera aphidicola subsp. Schizaphis graminum (strain Sg): ribA (Q8K9Q0)
- Burkholderia mallei (strain ATCC 23344): ribA (Q62BG3)
- Campylobacter fetus subsp. fetus (strain 82-40): ribA (A0RR75)
- Campylobacter hominis (strain ATCC BAA-381 / DSM 21671 / CCUG 45161 / LMG 19568 / NCTC 13146 / CH001A): ribA (A7I3X0)
- Chlamydia muridarum (strain MoPn / Nigg): ribBA (Q9PLJ5)
- Chlamydia pneumoniae (Chlamydophila pneumoniae): ribBA (Q9Z734)
- Chlamydia trachomatis serovar D (strain ATCC VR-885 / DSM 19411 / UW-3/Cx): ribBA (O84736)
- Chlorobium luteolum (strain DSM 273 / BCRC 81028 / 2530) (Pelodictyon luteolum): ribBA (Q3B2I6)
- Chlorobium phaeovibrioides (strain DSM 265 / 1930) (Prosthecochloris vibrioformis (strain DSM 265)): ribBA (A4SFY4)
- Citrobacter koseri (strain ATCC BAA-895 / CDC 4225-83 / SGSC4696): ribA (A8AG83)
- Clostridium novyi (strain NT): ribBA (A0Q3H7)
- Colwellia psychrerythraea (strain 34H / ATCC BAA-681) (Vibrio psychroerythus): ribA (Q47WV5)
- Corynebacterium ammoniagenes (Brevibacterium ammoniagenes): ribBA (O24752)
- Corynebacterium glutamicum (strain ATCC 13032 / DSM 20300 / JCM 1318 / BCRC 11384 / CCUG 27702 / LMG 3730 / NBRC 12168 / NCIMB 10025 / NRRL B-2784 / 534): ribBA (Q8NQ52)
- Corynebacterium glutamicum (strain R): ribBA (A4QEG9)
- Cronobacter sakazakii (strain ATCC BAA-894) (Enterobacter sakazakii): ribA (A7MMF7)
- Cytophaga hutchinsonii (strain ATCC 33406 / DSM 1761 / CIP 103989 / NBRC 15051 / NCIMB 9469 / D465): ribBA (Q11WK6)
- Endomicrobium trichonymphae: ribBA (B1H0I0)
- Enterobacter sp. (strain 638): ribA (A4WAY6)
- Escherichia coli (strain 55989 / EAEC): ribA (B7L4B3)
- Escherichia coli (strain ATCC 8739 / DSM 1576 / NBRC 3972 / NCIMB 8545 / WDCM 00012 / Crooks): ribA (B1ITH7)
- Escherichia coli (strain K12 / DH10B): ribA (B1XBM8)
- Escherichia coli (strain K12 / MC4100 / BW2952): ribA (C4ZTX2)
- Escherichia coli (strain K12): ribA (P0A7I7)
- Escherichia coli (strain SE11): ribA (B6I9Z2)
- Escherichia coli (strain SMS-3-5 / SECEC): ribA (B1LH12)
- Escherichia coli O127:H6 (strain E2348/69 / EPEC): ribA (B7UR85)
- Escherichia coli O139:H28 (strain E24377A / ETEC): ribA (A7ZL97)
- Escherichia coli O157:H7: ribA (P0A7I8)
- Escherichia coli O157:H7 (strain EC4115 / EHEC): ribA (B5YZQ8)
- Escherichia coli O17:K52:H18 (strain UMN026 / ExPEC): ribA (B7N493)
- Escherichia coli O45:K1 (strain S88 / ExPEC): ribA (B7MLV3)
- Escherichia coli O6:H1 (strain CFT073 / ATCC 700928 / UPEC): ribA (Q8FHU5)
- Escherichia coli O6:K15:H31 (strain 536 / UPEC): ribA (Q0TI88)
- Escherichia coli O7:K1 (strain IAI39 / ExPEC): ribA (B7NVQ1)
- Escherichia coli O8 (strain IAI1): ribA (B7LY36)
- Escherichia coli O81 (strain ED1a): ribA (B7MUB9)
- Escherichia coli O9:H4 (strain HS): ribA (A7ZZL5)
- Escherichia fergusonii (strain ATCC 35469 / DSM 13698 / CCUG 18766 / IAM 14443 / JCM 21226 / LMG 7866 / NBRC 102419 / NCTC 12128 / CDC 0568-73): ribA (B7LS01)
- Geobacillus sp. (strain WCH70): ribBA (C5D3N0)
- Haemophilus influenzae (strain 86-028NP): ribA (Q4QNX8)
- Haemophilus influenzae (strain ATCC 51907 / DSM 11121 / KW20 / Rd): ribA (P44571)
- Haemophilus influenzae (strain PittEE): ribA (A5UAU5)
- Haemophilus influenzae (strain PittGG): ribA (A5UG14)
- Hahella chejuensis (strain KCTC 2396): ribA (Q2SA07)
- Hamiltonella defensa subsp. Acyrthosiphon pisum (strain 5AT): ribA (C4K8Q4)
- Helicobacter acinonychis (strain Sheeba): ribA (Q17XC9)
- Helicobacter hepaticus (strain ATCC 51449 / 3B1): ribA (Q7VK48)
- Helicobacter pylori (strain ATCC 700392 / 26695) (Campylobacter pylori): ribA (O08315)
- Helicobacter pylori (strain HPAG1): ribA (Q1CT68)
- Helicobacter pylori (strain J99 / ATCC 700824) (Campylobacter pylori J99): ribA (Q9ZL42)
- Helicobacter pylori (strain P12): ribA (B6JM32)
- Helicobacter pylori (strain Shi470): ribA (B2UT29)
- Histophilus somni (strain 129Pt) (Haemophilus somnus): ribA (Q0I4A3)
- Histophilus somni (strain 2336) (Haemophilus somnus): ribA (B0UUP7)
- Klebsiella pneumoniae subsp. pneumoniae (strain ATCC 700721 / MGH 78578): ribA (A6T7Y5)
- Klebsiella variicola (strain 342) (Klebsiella pneumoniae): ribA (B5XS13)
- Mannheimia succiniciproducens (strain KCTC 0769BP / MBEL55E): ribA (Q65SC0)
- Marinomonas sp. (strain MWYL1): ribA (A6VWW9)
- Meyerozyma guilliermondii (strain ATCC 6260 / CBS 566 / DSM 6381 / JCM 1539 / NBRC 10279 / NRRL Y-324) (Yeast) (Candida guilliermondii): RIB1 (P50139)
- Mycobacterium avium (strain 104): ribBA (A0QI09)
- Mycobacterium bovis (strain ATCC BAA-935 / AF2122/97): ribBA (P0A5V1)
- Mycobacterium bovis (strain BCG / Pasteur 1173P2): ribBA (A1KIK4)
- Mycobacterium bovis (strain BCG / Tokyo 172 / ATCC 35737 / TMC 1019): ribBA (C1AN60)
- Mycobacterium marinum (strain ATCC BAA-535 / M): ribBA (B2HP67)
- Mycobacterium tuberculosis (strain ATCC 25177 / H37Ra): ribBA (A5U2B7)
- Mycobacterium tuberculosis (strain ATCC 25618 / H37Rv): ribBA (P9WHF1)
- Mycobacterium tuberculosis (strain CDC 1551 / Oshkosh): ribBA (P9WHF0)
- Mycobacterium ulcerans (strain Agy99): ribBA (A0PPL6)
- Mycobacteroides abscessus (strain ATCC 19977 / DSM 44196 / CCUG 20993 / CIP 104536 / JCM 13569 / NCTC 13031 / TMC 1543 / L948) (Mycobacterium abscessus): ribBA (B1MCA4)
- Mycolicibacterium gilvum (strain PYR-GCK) (Mycobacterium gilvum (strain PYR-GCK)): ribBA (A4TC13)
- Mycolicibacterium paratuberculosis (strain ATCC BAA-968 / K-10) (Mycobacterium paratuberculosis): ribBA (Q741F1)
- Mycolicibacterium vanbaalenii (strain DSM 7251 / JCM 13017 / BCRC 16820 / KCTC 9966 / NRRL B-24157 / PYR-1) (Mycobacterium vanbaalenii): ribBA (A1T8K1)
- Neisseria gonorrhoeae (strain ATCC 700825 / FA 1090): ribA (Q5F7N6)
- Neisseria meningitidis serogroup A / serotype 4A (strain DSM 15465 / Z2491): ribA (Q9JU99)
- Neisseria meningitidis serogroup B (strain ATCC BAA-335 / MC58): ribA (Q9JZ78)
- Neisseria meningitidis serogroup C (strain 053442): ribA (A9LZD5)
- Neisseria meningitidis serogroup C / serotype 2a (strain ATCC 700532 / DSM 15464 / FAM18): ribA (A1KU62)
- Nocardia farcinica (strain IFM 10152): ribBA (Q5YTP3)
- Oryza sativa subsp. japonica (Rice): RIBA1 (Q6Z234), RIBA2 (Q0E079), RIBA3 (Q6L506)
- Parabacteroides distasonis (strain ATCC 8503 / DSM 20701 / CIP 104284 / JCM 5825 / NCTC 11152): ribBA (A6LHN0)
- Pasteurella multocida (strain Pm70): ribA (P57863)
- Pectobacterium atrosepticum (strain SCRI 1043 / ATCC BAA-672) (Erwinia carotovora subsp. atroseptica): ribA (Q6D5U5)
- Pelodictyon phaeoclathratiforme (strain DSM 5477 / BU-1): ribBA (B4SE30)
- Phocaeicola vulgatus (strain ATCC 8482 / DSM 1447 / JCM 5826 / CCUG 4940 / NBRC 14291 / NCTC 11154) (Bacteroides vulgatus): ribBA (A6KWQ7)
- Photobacterium phosphoreum: ribA (P51618)
- Picrophilus torridus (strain ATCC 700027 / DSM 9790 / JCM 10055 / NBRC 100828 / KAW 2/3): ribA (Q6L1J7)
- Porphyromonas gingivalis (strain ATCC 33277 / DSM 20709 / CIP 103683 / JCM 12257 / NCTC 11834 / 2561): ribBA (B2RIG7)
- Porphyromonas gingivalis (strain ATCC BAA-308 / W83): ribBA (Q7MWK9)
- Prosthecochloris aestuarii (strain DSM 271 / SK 413): ribBA (B4S5Y8)
- Proteus mirabilis (strain HI4320): ribA (B4EW08)
- Pseudomonas aeruginosa (strain ATCC 15692 / DSM 22644 / CIP 104116 / JCM 14847 / LMG 12228 / 1C / PRS 101 / PAO1): ribA (Q9HWY1)
- Pseudomonas aeruginosa (strain LESB58): ribA (B7V7R1)
- Pseudomonas aeruginosa (strain UCBPP-PA14): ribA (Q02SL4)
- Pseudomonas entomophila (strain DSM 28517 / CCUG 61470 / CECT 7985 / L48): ribA (Q1IFL5)
- Pseudomonas fluorescens (strain SBW25): ribA (C3K2R5)
- Pseudomonas paraeruginosa (strain DSM 24068 / PA7) (Pseudomonas aeruginosa (strain PA7)): ribA (A6V055)
- Pseudomonas putida (strain ATCC 47054 / DSM 6125 / CFBP 8728 / NCIMB 11950 / KT2440): ribA (Q88QH1)
- Pseudomonas putida (strain ATCC 700007 / DSM 6899 / JCM 31910 / BCRC 17059 / LMG 24140 / F1): ribA (A5VXW5)
- Pseudomonas putida (strain GB-1): ribA (B0KL75)
- Pseudomonas putida (strain W619): ribA (B1J3G0)
- Pseudomonas syringae pv. tomato (strain ATCC BAA-871 / DC3000): ribA (Q889Q3)
- Psychromonas ingrahamii (strain DSM 17664 / CCUG 51855 / 37): ribA (A1SSA8)
- Rhodococcus erythropolis (strain PR4 / NBRC 100887): ribBA (C0ZZE5)
- Rhodococcus jostii (strain RHA1): ribBA (Q0S0K2)
- Saccharomyces cerevisiae (strain ATCC 204508 / S288c) (Baker's yeast): RIB1 (P38066)
- Saccharophagus degradans (strain 2-40 / ATCC 43961 / DSM 17024): ribA (Q21F24)
- Salinispora arenicola (strain CNS-205): ribBA (A8LY38)
- Salinispora tropica (strain ATCC BAA-916 / DSM 44818 / JCM 13857 / NBRC 105044 / CNB-440): ribBA (A4X639)
- Salmonella choleraesuis (strain SC-B67): ribA (Q57NU9)
- Salmonella paratyphi A (strain ATCC 9150 / SARB42): ribA (Q5PCY8)
- Salmonella typhi: ribA (P66031)
- Salmonella typhimurium (strain LT2 / SGSC1412 / ATCC 700720): ribA (P66030)
- Schizosaccharomyces pombe (strain 972 / ATCC 24843) (Fission yeast): rib1 (Q9P7M9)
- Shewanella amazonensis (strain ATCC BAA-1098 / SB2B): ribA (A1S528)
- Shewanella baltica (strain OS155 / ATCC BAA-1091): ribA (A3D367)
- Shewanella baltica (strain OS185): ribA (A6WLV9)
- Shewanella baltica (strain OS195): ribA (A9KXC4)
- Shewanella baltica (strain OS223): ribA (B8EF62)
- Shewanella denitrificans (strain OS217 / ATCC BAA-1090 / DSM 15013): ribA (Q12P94)
- Shewanella frigidimarina (strain NCIMB 400): ribA (Q080N2)
- Shewanella halifaxensis (strain HAW-EB4): ribA (B0TL40)
- Shewanella loihica (strain ATCC BAA-1088 / PV-4): ribA (A3QFR4)
- Shewanella oneidensis (strain ATCC 700550 / JCM 31522 / CIP 106686 / LMG 19005 / NCIMB 14063 / MR-1): ribA (Q8EDD1)
- Shewanella pealeana (strain ATCC 700345 / ANG-SQ1): ribA (A8H5U9)
- Shewanella piezotolerans (strain WP3 / JCM 13877): ribA (B8CQ07)
- Shewanella putrefaciens (strain CN-32 / ATCC BAA-453): ribA (A4Y5N5)
- Shewanella sediminis (strain HAW-EB3): ribA (A8FTP1)
- Shewanella sp. (strain ANA-3): ribA (A0KYF8)
- Shewanella sp. (strain MR-4): ribA (Q0HHF8)
- Shewanella sp. (strain MR-7): ribA (Q0HTR2)
- Shewanella sp. (strain W3-18-1): ribA (A1RL35)
- Shewanella woodyi (strain ATCC 51908 / MS32): ribA (B1KLM0)
- Shigella boydii serotype 18 (strain CDC 3083-94 / BS512): ribA (B2U0G9)
- Shigella boydii serotype 4 (strain Sb227): ribA (Q31ZX1)
- Shigella dysenteriae serotype 1 (strain Sd197): ribA (Q32GQ6)
- Shigella flexneri: ribA (P0A7I9)
- Shigella flexneri serotype 5b (strain 8401): ribA (Q0T5C0)
- Shigella sonnei (strain Ss046): ribA (Q3Z127)
- Shouchella clausii (strain KSM-K16) (Alkalihalobacillus clausii): ribBA (Q5WH08)
- Staphylococcus aureus (strain COL): ribBA (Q5HF07)
- Staphylococcus aureus (strain MRSA252): ribBA (Q6GFT5)
- Staphylococcus aureus (strain MSSA476): ribBA (Q6G8G1)
- Staphylococcus aureus (strain MW2): ribBA (Q8NW14)
- Staphylococcus aureus (strain Mu50 / ATCC 700699): ribBA (Q99TA0)
- Staphylococcus aureus (strain N315): ribBA (Q7A511)
- Staphylococcus epidermidis (strain ATCC 12228 / FDA PCI 1200): ribBA (Q8CNU2)
- Staphylococcus epidermidis (strain ATCC 35984 / DSM 28319 / BCRC 17069 / CCUG 31568 / BM 3577 / RP62A): ribBA (Q5HNE3)
- Staphylococcus haemolyticus (strain JCSC1435): ribBA (Q4L7B1)
- Staphylococcus saprophyticus subsp. saprophyticus (strain ATCC 15305 / DSM 20229 / NCIMB 8711 / NCTC 7292 / S-41): ribBA (Q49YJ7)
- Streptomyces coelicolor (strain ATCC BAA-471 / A3(2) / M145): ribA (O88011)
- Sulfurospirillum multivorans (Dehalospirillum multivorans): ribA (O68248)
- Synechocystis sp. (strain ATCC 27184 / PCC 6803 / Kazusa): ribBA (P74104)
- Syntrophomonas wolfei subsp. wolfei (strain DSM 2245B / Goettingen): ribBA (Q0AXM5)
- Teredinibacter turnerae (strain ATCC 39867 / T7901): ribA (C5BS80)
- Thermoanaerobacter pseudethanolicus (strain ATCC 33223 / 39E) (Clostridium thermohydrosulfuricum): ribBA (B0KAI2)
- Thermoanaerobacter sp. (strain X514): ribBA (B0K0Y9)
- Thermoplasma volcanium (strain ATCC 51530 / DSM 4299 / JCM 9571 / NBRC 15438 / GSS1): ribA (Q97B83)
- Thermotoga maritima (strain ATCC 43589 / DSM 3109 / JCM 10099 / NBRC 100826 / MSB8): ribBA (Q9X2E6)
- Tolumonas auensis (strain DSM 9187 / NBRC 110442 / TA 4): ribA (C4LE64)
- Vibrio cholerae serotype O1 (strain ATCC 39315 / El Tor Inaba N16961): ribA (Q9KSJ3)
- Vibrio parahaemolyticus serotype O3:K6 (strain RIMD 2210633): ribA (Q87NE7)
- Vibrio vulnificus (strain CMCP6): ribA (Q8DAG7)
- Vibrio vulnificus (strain YJ016): VVA0006 (Q7MGG3)
- Wigglesworthia glossinidia brevipalpis: ribA (Q8D2J0)
- Xylella fastidiosa (strain 9a5c): ribA (Q9PBZ3)
- Xylella fastidiosa (strain Temecula1 / ATCC 700964): ribA (Q87D69)
- Yersinia pestis: ribA (Q8ZEF0)
- Yersinia pseudotuberculosis serotype I (strain IP32953): ribA (Q66AI6)
